7-cyano-7-deazaguanine biosynthesis in Chlorobium phaeobacteroides (strain DSM 266 / SMG 266 / 2430)

Class: Purine metabolism

Member: 7-cyano-7-deazaguanine synthase, gene queC (Cpha266_1935), UniProt A1BHS4, EC 6.3.4.20
  7-carboxy-7-carbaguanine + NH4(+) + 2 ATP => 7-cyano-7-carbaguanine + 2 AMP + 2 diphosphate + 2 H(+) [RHEA:27982]
  7-carboxy-7-carbaguanine + ATP + H(+) => 7-carboxyadenylyl-7-carbaguanine + diphosphate [RHEA:85175]
  7-carboxyadenylyl-7-carbaguanine + NH4(+) => 7-amido-7-carbaguanine + AMP + 2 H(+) [RHEA:85179]
  7-amido-7-carbaguanine + ATP => 7-iminomethyladenylyl-7-carbaguanine + diphosphate [RHEA:85183]
  7-iminomethyladenylyl-7-carbaguanine => 7-cyano-7-carbaguanine + AMP + H(+) [RHEA:85187]
  Cofactors: Zn(2+)
  Function: Catalyzes the ATP-dependent conversion of 7-carboxy-7-deazaguanine (CDG) to 7-cyano-7-deazaguanine (preQ(0)).
  Evidence for the pathway: by sequence model
